MirhakkakSchaeuble2021 - a Candida albicans genome-scale metabolic model reconstruction (BioModels MODEL2110210002): Reactions with no subsystem (part 8 of 17)
Organism: Candida albicans
3082 reactions and 770 genes.

- ATP + Xanthosine 5'-phosphate + NH3 -> diphosphate + AMP + GMP in the cytosol. Xanthosine-5'-phosphate:ammonia ligase (AMP-forming), encoded by GUA1 [CAALFM_C109490CA].
- GMP + coenzyme B12 <-> alpha-ribazole + Adenosine-GDP-cobinamide in the cytosol. Adenosylcobalamin 5'-phosphate synthase, no gene assigned.
- H2O + alpha-ribazole-5'-phosphate <-> phosphate + alpha-ribazole in the cytosol. alpha-ribazole 5-phosphate phosphatase, no gene assigned.
- alpha-ribazole-5'-phosphate + Adenosine-GDP-cobinamide <-> GMP + adenosylcobalamin 5'-phosphate in the cytosol. COBALAMIN5PSYNRXNMetaCyc, no gene assigned.
- H2O + GMP -> phosphate + guanosine in the cytosol. r1619YCM606R01227, encoded by PHO100 [CAALFM_C107430WA].
- ATP + GMP -> ADP + GDP in the cytosol. r0528YCM606R00332, encoded by GUK1 [CAALFM_C503790WA].
- H2O + adenosylcobalamin 5'-phosphate <-> phosphate + coenzyme B12 in the cytosol. RXN8770MetaCyc, no gene assigned.
- ATP + Cbl <-> coenzyme B12 + PPPi in the cytosol. ATP:cob(I)alamin Co-beta-adenosyltransferase, no gene assigned.
- 7,8-dihydroneopterin 3'-triphosphate <-> PPPi + 6-(1,2-Dioxopropyl)-5,6,7,8-tetrahydropterin in the cytosol. 2-amino-4-hydroxy-6-(erythro-1,2,3-trihydroxypropyl) dihydropteridine triphosphate lyase, no gene assigned.
- 2 NADPH + 6-(1,2-Dioxopropyl)-5,6,7,8-tetrahydropterin -> 2 NADP(+) + tetrahydrobiopterin in the cytosol. L-threo-tetrahydrobiopterin:NADP+ oxidoreductase, no gene assigned.
- oxygen + tetrahydrobiopterin + (S)-mandelate <-> H2O + 7,8-dihydrobiopterin + (S)-4-hydroxymandelate in the cytosol. MANDELATE4MONOOXYGENASERXNMetaCyc, no gene assigned.
- 4a-Hydroxytetrahydrobiopterin <-> H2O + 7,8-dihydrobiopterin in the cytosol. RXN7908MetaCyc, encoded by PHHB [CAALFM_C200480CA].
- oxygen + anthranilate + tetrahydrobiopterin <-> H2O + 3-hydroxyanthranilate + 7,8-dihydrobiopterin in the cytosol. N146144616463RXNMetaCyc, no gene assigned.
- oxygen + 3-hydroxyanthranilate -> 2-Amino-3-carboxymuconate semialdehyde in the cytosol. r678ANIDULANSR02665, encoded by CAALFM_CR05440WA.
- 2 H2O + 3 oxygen + 2 3-hydroxyanthranilate <-> 2 H2O2 + 2 O2- + Cinnabarinic acid in the cytosol. Hydorogen-peroxide:hydrogen-peroxide oxidoreductase, encoded by CAT1 [CAALFM_C106810WA].
- 6 O2- <-> 8 H2O + oxygen + H2O2 in the cytosol. Superoxide:superoxide oxidoreductase, encoded by SOD1 [CAALFM_C402320CA] or SOD3 [CAALFM_C700110WA] or SOD2 [CAALFM_C101520CA] or SOD4 [CAALFM_C200660CA] or SOD6 [CAALFM_C200240CA] or SOD5 [CAALFM_C200680CA].
- oxygen + (S)-4-hydroxymandelate <-> CO2 + H2O2 + 4-hydroxybenzaldehyde in the cytosol. (S)-2-Hydroxy-2-(4-hydroxyphenyl)acetate:oxygen 1-oxidoreductase, no gene assigned.
- (S)-4-hydroxymandelonitrile <-> 4-hydroxybenzaldehyde + hydrogen cyanide in the cytosol. HYDROXYMANDELONITRILELYASERXNMetaCyc, no gene assigned.
- H2O + taxiphyllin <-> beta-D-glucose + 4-hydroxybenzaldehyde + hydrogen cyanide in the cytosol. RXN13600MetaCyc, no gene assigned.
- H2O + 6-phospho-beta-D-glucosyl-(1,4)-D-glucose <-> beta-D-glucose + beta-D-glucose 6-phosphate in the cytosol. N6PHOSPHOBETAGLUCOSIDASERXNMetaCyc, no gene assigned.
- H2O + lotaustralin <-> beta-D-glucose + (2R)-2-hydroxy-2-methylbutanenitrile in the cytosol. RXN9674MetaCyc, encoded by CAALFM_C301820WA or BGL22 [CAALFM_CR09420CA].
- alpha-D-glucose <-> beta-D-glucose in the cytosol. R3ANIGERR01602, encoded by GAL10 [CAALFM_C102150WA].
- H2O + isoprimeverose <-> beta-D-glucose + alpha-D-xylopyranose in the cytosol. isoprimeverose alpha-xylosidase, no gene assigned.
- 3 H2O + XXXG xyloglucan oligosaccharide <-> beta-D-glucose + 3 isoprimeverose in the cytosol. oligoxyloglucan beta-glycosidase, no gene assigned.
- H2O + dhurrin <-> beta-D-glucose + (S)-4-hydroxymandelonitrile in the cytosol. RXN-9588, encoded by CAALFM_C301820WA or BGL22 [CAALFM_CR09420CA].
- H2O + scopolin <-> beta-D-glucose + scopoletin in the cytosol. scopolin beta-glucosidase, encoded by CAALFM_C301820WA or BGL22 [CAALFM_CR09420CA].
- NAD(+) + beta-D-glucose -> NADH + D-glucono-1,5-lactone in the cytosol. beta-D-Glucose:NAD+ 1-oxoreductase, no gene assigned.
- H2O + linamarin <-> beta-D-glucose + acetone cyanohydrin in the cytosol. RXN-5341, encoded by CAALFM_C301820WA or BGL22 [CAALFM_CR09420CA].
- H2O + cis-coumarinic acid-beta-D-glucoside <-> beta-D-glucose + coumarinate in the cytosol. RXN8036MetaCyc, encoded by CAALFM_C301820WA or BGL22 [CAALFM_CR09420CA].
- H2O + lotaustralin <-> beta-D-glucose + 2-Hydroxy-2-methylbutanenitrile in the cytosol. RXN-9674, encoded by CAALFM_C301820WA or BGL22 [CAALFM_CR09420CA].
- D-fructose + beta-D-glucose -> D-glucono-1,5-lactone + D-Sorbitol in the cytosol. N146146994628RXNMetaCyc, no gene assigned.
- ATP + D-Sorbitol -> ADP + D-Sorbitol 6-phosphate in the cytosol. r551iLC915R02865, encoded by HXK2 [CAALFM_CR04510WA].
- ITP + D-Sorbitol -> IDP + D-Sorbitol 6-phosphate in the cytosol. ITP:D-hexose 6-phosphotransferase, encoded by HXK2 [CAALFM_CR04510WA].
- H2O + IDP -> phosphate + IMP in the cytosol. r0793YCM606R00961, encoded by CAALFM_C406230CA.
- H2O + IMP -> phosphate + inosine in the cytosol. r0077YCM606R01126, encoded by ISN1 [CAALFM_C101650WA] or PHO100 [CAALFM_C107430WA].
- phosphate + inosine <-> hypoxanthine + alpha-D-ribose 1-phosphate in the cytosol. r0951YCM606R01863, encoded by PNP1 [CAALFM_C303180CA].
- hypoxanthine + 2'-deoxy-alpha-D-ribose 1-phosphate -> phosphate + 2'-deoxyinosine in the cytosol. DEOXYINOPHOSPHORRXNMetaCyc, encoded by PNP1 [CAALFM_C303180CA].
- hypoxanthine + 2-deoxyribose 1-phosphate -> phosphate + 2'-deoxyinosine in the cytosol. r1118AORYZAE, encoded by PNP1 [CAALFM_C303180CA].
- H2O + inosine <-> D-ribose + hypoxanthine in the cytosol. INOSINENUCLEOSIDASERXNMetaCyc, no gene assigned.
- ATP + D-ribose -> ADP + D-ribose 5-phosphate in the cytosol. R161ANIGERR01051, encoded by RBK1 [CAALFM_C112780WA].
- D-ribose 5-phosphate + 2-(1,2-Dihydroxyethyl)-TPP -> thiamin diphosphate + sedoheptulose 7-phosphate in the cytosol. D-sedoheptulose-7-phosphate:thiamin diphosphate glycolaldehydetransferase, encoded by TKL1 [CAALFM_C108320WA].
- ATP + sedoheptulose 7-phosphate -> ADP + sedoheptulose 1,7-bisphosphate in the cytosol. r0887YCM606R01843, encoded by PFK2 [CAALFM_C701800CA] and PFK1 [CAALFM_C504810WA].
- H2O + sedoheptulose 1,7-bisphosphate -> phosphate + sedoheptulose 7-phosphate in the cytosol. r2126YCM606R01845, encoded by FBP1 [CAALFM_C307830WA].
- sedoheptulose 7-phosphate + 1-deoxy-1-imino-D-erythrose 4-phosphate -> D-ribose 5-phosphate + 3-amino-3-deoxy-D-fructose 6-phosphate in the cytosol. sedoheptulose-7-phosphate:D-glyceraldehyde-3-phosphate, encoded by TKL1 [CAALFM_C108320WA].
- ATP + D-ribose 5-phosphate <-> AMP + 5-phospho-alpha-D-ribose 1-diphosphate in the cytosol. R383ANIGERR01049, encoded by PRS1 [CAALFM_C202510WA] or PRS5 [CAALFM_C207890WA] or CAALFM_C401820CA or CAALFM_C500260WA.
- 5-phospho-alpha-D-ribose 1-diphosphate + 6-Methylmercaptopurine -> diphosphate + 6-Methylthioinosine-5'-monophosphate in the cytosol. 6-methylthiopurine 5'-monophosphate ribonucleotide:diphosphate phospho-D-ribosyltransferase, encoded by HPT1 [CAALFM_C202740CA].
- 5-phospho-alpha-D-ribose 1-diphosphate + 1,7-Dihydro-6H-purine-6-thione <-> diphosphate + 6-Thioinosine-5'-monophosphate in the cytosol. 6-thioinosine 5'-monophosphate:diphosphate phospho-D-ribosyltransferase, encoded by HPT1 [CAALFM_C202740CA].
- H2O + 6-Mercaptopurine ribonucleoside triphosphate <-> diphosphate + 6-Thioinosine-5'-monophosphate in the cytosol. inosine triphosphate pyrophosphatase, encoded by CAALFM_C106800WA.
- H2O + NAD(+) + 6-Thioinosine-5'-monophosphate <-> NADH + 6-Thioxanthine 5'-monophosphate in the cytosol. 6-thioinosine 5'-monophosphate:NAD+ oxidoreductase, encoded by IMH3 [CAALFM_C206390CA].
- anthranilate + 5-phospho-alpha-D-ribose 1-diphosphate -> diphosphate + N-(5-Phospho-D-ribosyl)anthranilate in the cytosol. r0202YCM606R01073, encoded by TRP4 [CAALFM_C407090CA].
- N-(5-Phospho-D-ribosyl)anthranilate -> 1-(2-carboxyphenylamino)-1-deoxy-D-ribulose 5-phosphate in the cytosol. r0913YCM606R03509, encoded by TRP1 [CAALFM_C100120CA].
- 1-(2-carboxyphenylamino)-1-deoxy-D-ribulose 5-phosphate -> H2O + CO2 + Indoleglycerol phosphate in the cytosol. r0566YCM606R03508, encoded by TRP3 [CAALFM_C112210WA].
- L-serine + Indoleglycerol phosphate -> H2O + L-tryptophan + D-glyceraldehyde 3-phosphate in the cytosol. R448ANIGERR02722, encoded by TRP5 [CAALFM_C406110CA].
- L-tryptophan -> CO2 + tryptamine in the cytosol. r892AORYZAER00685, no gene assigned.
- H2O + oxygen + tryptamine -> H2O2 + indol-3-ylacetaldehyde + NH3 in the cytosol. Tryptamine:oxygen oxidoreductase(deaminating), no gene assigned.
- oxygen + L-tryptophan + tetrahydrobiopterin -> H2O + Dihydrobiopterin + 5-hydroxy-L-tryptophan in the cytosol. L-Tryptophan,tetrahydrobiopterin:oxygen oxidoreductase (5-hydroxylating), no gene assigned.
- 4a-Hydroxytetrahydrobiopterin <-> H2O + Dihydrobiopterin in the cytosol. r951iLC915R04734, encoded by PHHB [CAALFM_C200480CA].
- 5-hydroxy-L-tryptophan -> CO2 + serotonin in the cytosol. 5-Hydroxy-L-tryptophan decarboxy-lyase, no gene assigned.
- H2O + oxygen + serotonin -> H2O2 + NH3 + 5-Hydroxyindoleacetaldehyde in the cytosol. 5-Hydroxytryptamine:oxygen oxidoreductase(deaminating)(flavin-containing), no gene assigned.
- NADH + 5-Hydroxyindoleacetaldehyde <-> NAD(+) + 5-hydroxytryptophol in the cytosol. RXN10781MetaCyc, encoded by ADH2 [CAALFM_C108330CA].
- NADH + oxygen + 4-methylphenol <-> H2O + NAD(+) + 4-methylcatechol in the cytosol. p-cresol 3-monooxygenase, no gene assigned.
- H2O + NAD(+) + methylglyoxal -> NADH + pyruvate in the cytosol. pyruvaldehyde:NAD+ oxidoreductase;; 2-oxopropanal:NAD+ oxidoreductase, no gene assigned.
- pyruvate + 2-oxobutanoate -> CO2 + acetohydroxybutyrate in the cytosol. r0016YCM606R08648, encoded by ILV2 [CAALFM_C302320WA].
- NADPH + acetohydroxybutyrate -> NADP(+) + (R)-3-hydroxy-3-methyl-2-oxopentanoate in the cytosol. r0654iAL1006R05069, encoded by ILV5 [CAALFM_C600870CA].
- NADPH + (R)-3-hydroxy-3-methyl-2-oxopentanoate -> NADP(+) + (R)-2,3-Dihydroxy-3-methylpentanoate in the cytosol. r82iLC915R05068, encoded by ILV5 [CAALFM_C600870CA].
- (R)-2,3-Dihydroxy-3-methylpentanoate <-> H2O + (S)-3-methyl-2-oxopentanoate in the cytosol. r948iLC915R01209, encoded by ILV3 [CAALFM_C505410CA].
- (S)-3-methyl-2-oxopentanoate -> CO2 + 2-methylbutanal in the cytosol. r0064YCM606R03894, no gene assigned.
- NADH + 2-methylbutanal -> NAD(+) + 2-methylbutanol in the cytosol. r0166YCM606, encoded by FDH3 [CAALFM_CR10250CA] or ADH2 [CAALFM_C108330CA] or IFE1 [CAALFM_C104750WA] or IFE2 [CAALFM_CR05340CA] or FOX2 [CAALFM_C300810CA] or CAALFM_C401510WA.
- H2O + NAD(+) + 9-cis-Retinal -> NADH + 9-cis-Retinoic acid in the cytosol. retinal:NAD+ oxidoreductase, no gene assigned.
- NAD(+) + CoA + (S)-Methylmalonate semialdehyde <-> NADH + (R)-methylmalonyl-CoA in the cytosol. 3-Oxopropanoate:NAD+ oxidoreductase (decarboxylating,, no gene assigned.
- NAD(+) + (S)-3-Hydroxyoctadecanoyl-CoA -> NADH + 3-oxooctadecanoyl-CoA in the cytosol. ry131YCM606, no gene assigned.
- NADPH + 3-oxooctadecanoyl-CoA -> NADP(+) + (S)-3-Hydroxyoctadecanoyl-CoA in the cytosol. ry25YCM606, encoded by CAALFM_CR06070WA.
- H2O + trans-octadec-2-enoyl-CoA <-> (S)-3-Hydroxyoctadecanoyl-CoA in the cytosol. r894iLC915R07760, encoded by CAALFM_C703050WA or CAALFM_C703040WA or CAALFM_CR05140WA.
- NAD(+) + Octanoyl-[acp] <-> NADH + trans-Oct-2-enoyl-[acp] in the cytosol. Octanoyl-[acyl-carrier protein]:malonyl-CoA, encoded by FAS1 [CAALFM_C500190CA] or CAALFM_CR04240CA.
- NADPH + trans-Oct-2-enoyl-[acp] -> NADP(+) + Octanoyl-[acp] in the cytosol. ry15YCM606, no gene assigned.
- Octanoyl-[acp] + Apoprotein -> Acyl-carrier protein + Protein N6-(octanoyl)lysine in the cytosol. octanoyl-[acp]:protein N6-octanoyltransferase, encoded by CAALFM_C103180WA.
- 3 Diacylglycerol + Acyl-carrier protein -> 2 B00002 + 2 H2O + Acyl-[acp] + 3 1-monoglycerides in the cytosol. r1629AORYZAE, encoded by LIP10 [CAALFM_C109590CA] or LIP7 [CAALFM_CR09220CA] or LIP5 [CAALFM_C702830CA] or LIP8 [CAALFM_C703300CA] or LIP9 [CAALFM_C702880CA] or LIP4 [CAALFM_C604490WA] or LIP6 [CAALFM_C109600CA] or ATG15 [CAALFM_C601740CA].
- 2 B00002 + 2 H2O + Acyl-[acp] + 3 1-acyl-sn-glycerol 3-phosphate -> Acyl-carrier protein + 3 phosphatidate in the cytosol. acyl-ACP:1-acyl-sn-glycerol-3-phosphate 2-O-acyltransferase, encoded by SLC1 [CAALFM_C302600CA].
- Malonyl-[acyl-carrier protein] + Glutaryl-[acp] methyl ester <-> CO2 + Acyl-carrier protein + 3-Ketopimeloyl-[acp] methyl ester in the cytosol. glutaryl-[acp]-methyl-ester:malonyl-[acyl-carrier protein] C-acyltransferase (decarboxylating), encoded by FAS2 [CAALFM_C304830CA].
- H2O + phosphatidate -> phosphate + 1,2-Diacyl-sn-glycerol in the cytosol. R986ANIGERR02239, encoded by DPP1 [CAALFM_C111470CA] or DPP2 [CAALFM_C111640CA] or SMP2 [CAALFM_C201550WA] or DPP3 [CAALFM_C702500CA].
- CDP-choline + 1,2-Diacyl-sn-glycerol <-> CMP + phosphatidylcholine in the cytosol. r662iLC915R01321, no gene assigned.
- H2O + phosphatidylcholine -> fatty acid + 1-Lysolecithin in the cytosol. phosphatidylcholine 1-acylhydrolase, no gene assigned.
- L-serine + phosphatidylcholine <-> choline + Phosphatidylserine in the cytosol. rxn07255, no gene assigned.
- ATP + choline -> ADP + choline phosphate in the cytosol. r0273YCM606R01021, encoded by CAALFM_C305300CA.
- H2O + CDP-choline <-> CMP + choline phosphate in the cytosol. CDP-choline phosphohydrolase, no gene assigned.
- CTP + choline phosphate -> diphosphate + CDP-choline in the cytosol. r0274YCM606R01890, encoded by PCT1 [CAALFM_C400570CA].
- Diacylglycerol + CDP-choline -> CMP + phosphatidylcholine in the cytosol. ry390YCM606, encoded by CAALFM_C702690CA.
- 2 H2O + phosphatidylcholine -> 2 fatty acid + sn-glycero-3-phosphocholine in the cytosol. phosphatidylcholine acylhydrolase, encoded by PLB5 [CAALFM_C108230CA] or SPO1 [CAALFM_C501570CA] or PLB2 [CAALFM_C602000WA] or PLB3 [CAALFM_CR09690CA] or PLB4.5 [CAALFM_C201380WA] or CAALFM_CR08300CA or PLB1 [CAALFM_C601990WA].
- H2O + sn-glycero-3-phosphocholine -> sn-glycerol 3-phosphate + choline in the cytosol. r0497YCM606R01030, encoded by GDE1 [CAALFM_C504510WA].
- FAD + sn-glycerol 3-phosphate -> Glycerone phosphate + FADH2 in the cytosol. r0490YCM606R00848, encoded by GUT2 [CAALFM_C406760WA].
- Glycerone phosphate + D-glyceraldehyde -> D-fructose 1-phosphate in the cytosol. r0322YCM606R02568, encoded by FBA1 [CAALFM_C401750CA].
- H2O + D-fructose 1-phosphate -> phosphate + D-fructose in the cytosol. fructose-1-phosphatase, no gene assigned.
- D-Mannose <-> D-fructose in the cytosol. D-mannose aldose-ketose-isomerase, no gene assigned.
- ATP + D-fructose -> ADP + beta-D-fructofuranose 6-phosphate in the cytosol. R197ANIGERR00867, encoded by HXK2 [CAALFM_CR04510WA].
- ATP + beta-D-fructofuranose 6-phosphate <-> ADP + beta-D-fructose 2,6-bisphosphate in the cytosol. R204ANIGERR02732, encoded by CAALFM_C102320CA or CAALFM_CR08550WA or PFK26 [CAALFM_C108950WA] or CAALFM_C111080WA.
- H2O + beta-D-fructose 2,6-bisphosphate -> phosphate + D-fructose 6-phosphate in the cytosol. r0448YCM606R00763, encoded by CAALFM_C102320CA or CAALFM_CR08550WA.
- L-glutamine + D-fructose 6-phosphate -> L-glutamate + D-glucosamine 6-phosphate in the cytosol. r0477YCM606R00768, encoded by GFA1 [CAALFM_C302280CA].
- 2 H2O + gamma-Amino-gamma-cyanobutanoate <-> L-glutamate + NH3 in the cytosol. R458ANIGER, no gene assigned.
- H2O + leukotriene-C4 <-> L-glutamate + Leukotriene D4 in the cytosol. (5-Glutamyl)-peptide:amino-acid 5-glutamyltransferase, no gene assigned.
- L-glutamate + 4-methylthio-2-oxobutanoate -> 2-oxoglutarate + L-methionine in the cytosol. r0026YCM606R07396, encoded by ARO8 [CAALFM_C200340CA].
- 2-oxoglutarate -> CO2 + succinate semialdehyde in the cytosol. 2-Oxoglutarate carboxy-lyase, no gene assigned.
- H2O + NAD(+) + succinate semialdehyde -> NADH + succinate in the cytosol. R84ANIGERR00713, encoded by UGA2 [CAALFM_C101810CA] or CAALFM_C303470WA.
- oxygen + 2-oxoglutarate + gibberellin A4 -> CO2 + succinate + GA34 in the cytosol. (gibberellin-1),2-oxoglutarate:oxygen oxidoreductase (2beta-hydroxylating), no gene assigned.
- GA34 -> GA34-catabolite in the cytosol. (gibberellin-1),2-oxoglutarate:oxygen oxidoreductase (2beta-hydroxylating), no gene assigned.
- NAD(+) + CoA + 2-oxoglutarate -> NADH + CO2 + succinyl-CoA in the cytosol. r91AORYZAE, encoded by LPD1 [CAALFM_CR07400CA] or KGD1 [CAALFM_C300880WA] or KGD2 [CAALFM_CR07420WA].
- NADPH + 2-oxoglutarate + L-glutamine -> NADP(+) + 2 L-glutamate in the cytosol. R360ANIGERR00114, no gene assigned.
- 2-oxoglutarate + 3,5-diiodo-L-tyrosine <-> L-glutamate + diiodo-4-hydroxyphenylpyruvate in the cytosol. 3,5-Diiodo-L-tyrosine:2-oxoglutarate aminotransferase, no gene assigned.
- H2O + L-glutamate + 1-pyrroline-5-carboxylate -> 2-oxoglutarate + L-ornithine in the cytosol. L-ornithine:2-oxoglutarate aminotransferase, encoded by CAR2 [CAALFM_C400160CA].
- oxygen + 2-oxoglutarate + gibberellin A20 -> CO2 + succinate + GA29 in the cytosol. (gibberellin-1),2-oxoglutarate:oxygen oxidoreductase (2beta-hydroxylating), no gene assigned.
- GA29 -> GA29-catabolite in the cytosol. (gibberellin-1),2-oxoglutarate:oxygen oxidoreductase (2beta-hydroxylating), no gene assigned.
- oxygen + 2-oxoglutarate + 4-Trimethylammoniobutanoate -> CO2 + succinate + (R)-carnitine in the cytosol. gamma-butyrobetaine dioxygenase, no gene assigned.
- D-carnitine <-> (R)-carnitine in the cytosol. carnitine racemase, no gene assigned.
- palmitoyl-CoA + (R)-carnitine <-> CoA + L-palmitoylcarnitine in the cytosol. Palmitoyl-CoA:L-carnitine O-palmitoyltransferase, no gene assigned.
- butyryl-CoA + (R)-carnitine <-> CoA + butyrylcarnitine in the cytosol. r1032iAL1006, no gene assigned.
- oxygen + 2-oxoglutarate + taurine -> CO2 + succinate + sulfite + aminoacetaldehyde in the cytosol. RXN0299MetaCyc, no gene assigned.
- CN- + thiosulfate <-> sulfite + thiocyanate in the cytosol. thiosulfate:cyanide sulfurtranserase, encoded by CAALFM_C209960WA.
- sulfite + UDP-alpha-D-glucose <-> H2O + UDP-6-sulfoquinovose in the cytosol. RXN1223MetaCyc, no gene assigned.
- UDP-glucose + sulfite <-> H2O + UDP-6-sulfoquinovose in the cytosol. UDP-6-sulfo-6-deoxyglucose sulfohydrolase, no gene assigned.
- 3 sulfite + Sulfur <-> 3 thiosulfate in the cytosol. rxn00625, no gene assigned.
- thiosulfate + hydrogen cyanide <-> sulfite + thiocyanate in the cytosol. THIOSULFATESULFURTRANSFERASERXNMetaCyc, encoded by CAALFM_C209960WA.
- H2O + oxygen + sulfite -> H2O2 + sulfate in the cytosol. r523AORYZAER00533, no gene assigned.
- H2O + galactosylceramide sulfates <-> sulfate + Galactosylceramide in the cytosol. Sulfatide sulfohydrolase, encoded by CAALFM_C302360CA.
- sulfate + estrone -> H2O + estrone-sulfate in the cytosol. Estrone 3-sulfate sulfohydrolase, encoded by CAALFM_C302360CA.
- ATP + 5'-adenylyl sulfate <-> sulfate + P(1),P(4)-bis(5'-adenosyl) tetraphosphate in the cytosol. APS:ATP adenylyltransferase, encoded by APA2 [CAALFM_C603410CA].
- glutathione + Ester sulfate <-> sulfate + R-S-Glutathione in the cytosol. Glutathione S-transferase, encoded by URE2 [CAALFM_C204710CA] or GTT13 [CAALFM_C303580CA] or GTT12 [CAALFM_C303600CA] or GTT11 [CAALFM_C303720WA] or GTT1 [CAALFM_C305630WA] or GST2 [CAALFM_C402990CA] or GST1 [CAALFM_C406900WA] or GST3 [CAALFM_CR06460WA].
- ATP + sulfate -> diphosphate + 5'-adenylyl sulfate in the cytosol. r1025YCM606R00529, encoded by MET3 [CAALFM_C113870WA].
- ATP + 5'-adenylyl sulfate -> ADP + 3'-phospho-5'-adenylyl sulfate in the cytosol. r0154YCM606R00509, encoded by MET14 [CAALFM_C500430WA].
- 3'-phospho-5'-adenylyl sulfate + Reduced thioredoxin -> adenosine 3',5'-bisphosphate + sulfite + Oxidized thioredoxin in the cytosol. R1006ANIGERR02021, encoded by MET16 [CAALFM_C407030WA].
- H2O + adenosine 3',5'-bisphosphate -> phosphate + AMP in the cytosol. r0032YCM606R00188, encoded by HAL22 [CAALFM_C601030WA] or HAL21 [CAALFM_C600970CA].
- H2O + 3'-phospho-5'-adenylyl sulfate -> phosphate + 5'-adenylyl sulfate in the cytosol. r734iLC915R00508, encoded by HAL22 [CAALFM_C601030WA] or HAL21 [CAALFM_C600970CA].
- glutathione + nitrile <-> hydrogen cyanide + R-S-Glutathione in the cytosol. R-nitrile:glutathione R-transferase, encoded by URE2 [CAALFM_C204710CA] or GTT13 [CAALFM_C303580CA] or GTT12 [CAALFM_C303600CA] or GTT11 [CAALFM_C303720WA] or GTT1 [CAALFM_C305630WA] or GST2 [CAALFM_C402990CA] or GST1 [CAALFM_C406900WA] or GST3 [CAALFM_CR06460WA].
- acetone cyanohydrin <-> acetone + hydrogen cyanide in the cytosol. ACETONECYANHYDRINLYASERXNMetaCyc, no gene assigned.
- oxygen + 2 atrazine <-> 2 acetone + 2 deethylsimazine in the cytosol. atrazine N-dealkylase, no gene assigned.
- oxygen + 2 deethylsimazine <-> 2 acetaldehyde + 2 2-chloro-4,6-diamino-1,3,5-triazine in the cytosol. rxn03853, no gene assigned.
- 2 acetaldehyde -> (R)-acetoin in the cytosol. r0095YCM606, encoded by PDC11 [CAALFM_C406570CA] or ARO10 [CAALFM_CR06860CA].
- NAD(+) <-> NADH + (R)-acetoin in the cytosol. r0003YCM606R02946, encoded by IFE1 [CAALFM_C104750WA] or IFE2 [CAALFM_CR05340CA].
- acetaldehyde + CN- + NH3 <-> H2O + alpha-Aminopropiononitrile in the cytosol. D-Mannitol:NAD+ 2-oxidoreductase, no gene assigned.
- 2 H2O + alpha-Aminopropiononitrile -> L-alanine + NH3 in the cytosol. R457ANIGER, no gene assigned.
- H2O + 2-chloro-4,6-diamino-1,3,5-triazine <-> NH3 + 2-Chloro-4-hydroxy-6-amino-1,3,5-triazine in the cytosol. rxn03855, no gene assigned.
- H2O + 2-Chloro-4-hydroxy-6-amino-1,3,5-triazine <-> HCl + ammelide in the cytosol. 4-(ethylamino)-2-hydroxy-6-(isopropylamino)-1,3,5-triazine ethylaminohydrolase, no gene assigned.
- 2,4-dichloro-2,5-dihydro-5-oxofuran-2-acetate <-> HCl + 2-chloro-cis-dienelactone in the cytosol. R10097KEGGR10097, no gene assigned.
- H2O + 2,4,5-trichloro-2,5-cyclohexadiene-1-diol <-> HCl + 2,5-dichloro-2,5-cyclohexadiene-1,4-diol in the cytosol. 2,4,5-trichloro-2,5-cyclohexadiene-1-diol dehalogenase, no gene assigned.
- H2O + 1,3,4,6-tetrachloro-1,4-cyclohexadiene <-> HCl + 2,4,5-trichloro-2,5-cyclohexadiene-1-diol in the cytosol. 1,3,4,6-tetrachloro-1,4-cyclohexadiene chlorohydrolase, no gene assigned.
- glutathione + 1,1-Dichloroethylene epoxide <-> HCl + 2-(S-Glutathionyl)acetyl chloride in the cytosol. 1,1-dichloroethylene-epoxide:glutathione S-(chloroepoxyethyl)transferase [2-(S-glutathionyl)acetyl-chloride-forming], encoded by URE2 [CAALFM_C204710CA] or GTT13 [CAALFM_C303580CA] or GTT12 [CAALFM_C303600CA] or GTT11 [CAALFM_C303720WA] or GTT1 [CAALFM_C305630WA] or GST2 [CAALFM_C402990CA] or GST1 [CAALFM_C406900WA] or GST3 [CAALFM_CR06460WA].
- 2,4,5-trichloro-2,5-cyclohexadiene-1-diol <-> HCl + 2,5-dichlorophenol in the cytosol. rxn03780, no gene assigned.
- glutathione + Chloroacetyl chloride <-> HCl + S-(2-Chloroacetyl)glutathione in the cytosol. chloroacetyl-chloride:glutathione S-chloroacetyltransferase, encoded by URE2 [CAALFM_C204710CA] or GTT13 [CAALFM_C303580CA] or GTT12 [CAALFM_C303600CA] or GTT11 [CAALFM_C303720WA] or GTT1 [CAALFM_C305630WA] or GST2 [CAALFM_C402990CA] or GST1 [CAALFM_C406900WA] or GST3 [CAALFM_CR06460WA].
- HCl + 1,2,4-trichlorobenzene <-> 1,3,4,6-tetrachloro-1,4-cyclohexadiene in the cytosol. rxn03779, no gene assigned.
- H2O + 1,3,4,6-tetrachloro-1,4-cyclohexadiene <-> chloride + 2,4,5-trichloro-2,5-cyclohexadiene-1-diol in the cytosol. LINB1RXNMetaCyc, no gene assigned.
- H2O + 4-chlorobenzoyl-coA <-> chloride + 4-hydroxybenzoyl-CoA in the cytosol. 4-Chlorobenzoyl CoA chlorohydrolase, no gene assigned.
- H2O + (+)-4-chloromuconolactone <-> chloride + 2-maleylacetate in the cytosol. (+)-4-chloromuconolactone hydrolase, no gene assigned.
- (+)-5-chloromuconolactone <-> chloride + trans-dienelactone in the cytosol. (+)-5-chloromuconolactone dehalogenase, no gene assigned.
- (+)-5-chloromuconolactone <-> chloride + cis-dienelactone in the cytosol. 5-chloromuconolactone dehalogenase, no gene assigned.
- glutathione + 1-chloro-2,4-dinitrobenzene <-> chloride + 2,4-dinitrophenyl-S-glutathione in the cytosol. GSTRXNMetaCyc, encoded by URE2 [CAALFM_C204710CA] or GTT13 [CAALFM_C303580CA] or GTT12 [CAALFM_C303600CA] or GTT11 [CAALFM_C303720WA] or GTT1 [CAALFM_C305630WA] or GST2 [CAALFM_C402990CA] or GST1 [CAALFM_C406900WA] or GST3 [CAALFM_CR06460WA].
- NADH + 2-chloromaleylacetate <-> NAD(+) + chloride + 2-maleylacetate in the cytosol. rxn06904, no gene assigned.
- NAD(+) + 5-Methyltetrahydrofolate -> NADH + 5,10-methylenetetrahydrofolate in the cytosol. 5-methyltetrahydrofolate:NAD+ oxidoreductase, encoded by MET13 [CAALFM_C302950CA] or CAALFM_C210460CA.
- NAD(+) + 5,10-methylenetetrahydrofolate -> NADH + 5,10-methenyltetrahydrofolate in the cytosol. r0731YCM606R01218, encoded by CAALFM_C404720WA.
- NADPH + 5,10-methenyltetrahydrofolate -> NADP(+) + 5,10-methylenetetrahydrofolate in the cytosol. r0732YCM606R01220, encoded by MIS12 [CAALFM_CR00080WA] or MIS11 [CAALFM_CR07010WA].
- NADPH + 5,10-methylenetetrahydrofolate -> NADP(+) + 5-Methyltetrahydrofolate in the cytosol. r0080YCM606R01224, encoded by MET13 [CAALFM_C302950CA] or CAALFM_C210460CA.
- H2O + 5,10-methylenetetrahydrofolate + (R)-3-methyl-2-oxobutanoate -> tetrahydrofolate + 2-dehydropantoate in the cytosol. r1688AORYZAE, encoded by CAALFM_C100510WA.
- NADPH + 2-dehydropantoate -> NADP(+) + (R)-pantoate in the cytosol. r0019YCM606R02472, encoded by CAALFM_C505140WA.
- NADH + oxygen + 1-naphthoate <-> NAD(+) + cis-1,2-Dihydroxy-1,2-dihydro-8-carboxynaphthalene in the cytosol. rxn04728, no gene assigned.
- NAD(+) + geraniol <-> NADH + geranial in the cytosol. geraniol dehydrogenase (NAD^+), no gene assigned.
- H2O + NAD(+) + beta-apo-4'-carotenal <-> NADH + neurosporaxanthin in the cytosol. 4'-apo-beta,psi-carotenal:NAD+ oxidoreductase, no gene assigned.
- NAD(+) + 21-Hydroxypregnenolone <-> NADH + 11-deoxycorticosterone in the cytosol. 21-Hydroxypregnenolone:NAD+ 3-oxidoreductase, no gene assigned.
- H2O + NAD(+) + (S)-Methylmalonate semialdehyde -> NADH + methylmalonate in the cytosol. (S)-Methylmalonate semialdehyde:NAD+ oxidoreductase, encoded by CAALFM_C100410CA or ALD5 [CAALFM_C202970CA] or CAALFM_C702010CA.
- NAD(+) + cholesterol -> NADH + cholesta-5,7-dien-3beta-ol in the cytosol. Cholesterol:NAD+ delta7-oxidoreductase, no gene assigned.
- NADH + oxygen + toluene <-> H2O + NAD(+) + benzyl alcohol in the cytosol. toluene monooxygenase, no gene assigned.
- NAD(+) + L-arogenate -> NADH + CO2 + L-tyrosine in the cytosol. L-arogenate:NAD+ oxidoreductase, no gene assigned.
- L-tyrosine + 3'-amino-3'-deoxyadenosine <-> H2O + N6,N6,O-tridemethylpuromycin in the cytosol. N6,N6,O-tridemethylpuromycin synthetase, no gene assigned.
- acetyl-CoA + N6,N6,O-tridemethylpuromycin <-> CoA + N-acetyl-N6,N6,O-tridemethylpuromycin in the cytosol. N6,N6,O-tridemethylpuromycin N-acetyltransferase, no gene assigned.
- NAD(+) + (S)-3-hydroxytetradecanoyl-CoA -> NADH + 3-oxotetradecanoyl-CoA in the cytosol. r0057YCM606R04739, no gene assigned.
- NADPH + 3-oxotetradecanoyl-CoA -> NADP(+) + (S)-3-hydroxytetradecanoyl-CoA in the cytosol. ry23YCM606, encoded by CAALFM_CR06070WA.
- (S)-3-hydroxytetradecanoyl-CoA <-> H2O + trans-tetradec-2-enoyl-CoA in the cytosol. ry30YCM606, encoded by CAALFM_C703050WA or CAALFM_C703040WA or CAALFM_CR05140WA.
- NADPH + trans-tetradec-2-enoyl-CoA -> NADP(+) + myristoyl-CoA in the cytosol. ry37YCM606, encoded by CAALFM_C101050CA.
- ATP + CoA + myristate <-> diphosphate + AMP + myristoyl-CoA in the cytosol. r0412YCM606, encoded by FAA2-1 [CAALFM_C206070WA] or FAA21 [CAALFM_C302810CA] or FAA2 [CAALFM_C305980CA] or FAA2-3 [CAALFM_C704180WA] or FAA4 [CAALFM_CR10160WA].
- Glycylpeptide + myristoyl-CoA <-> CoA + N-Tetradecanoylglycylpeptide in the cytosol. Tetradecanoyl-CoA:glycylpeptide N-tetradecanoyltransferase, encoded by NMT1 [CAALFM_C401440WA].
- H2O + trans-tetradec-2-enoyl-CoA -> (3S)-Hydroxy-cis-tetradec-7-enoyl-CoA in the cytosol. ry123YCM606, no gene assigned.
- NAD(+) + (3S)-Hydroxy-cis-tetradec-7-enoyl-CoA -> NADH + 3-oxotetradecanoyl-CoA in the cytosol. ry140YCM606, no gene assigned.
- 4 CoA + 9 3-oxotetradecanoyl-CoA -> 5 H2O + 3 acetyl-CoA + 10 trans-dodec-2-enoyl-CoA in the cytosol. ry152YCM606, no gene assigned.
- acetyl-CoA + L-homoserine -> CoA + O-acetyl-L-homoserine in the cytosol. r0549YCM606R01776, encoded by MET2 [CAALFM_CR02170WA].
- H2S + O-acetyl-L-homoserine -> acetate + L-homocysteine in the cytosol. r0813YCM606R01287, no gene assigned.
- L-homocysteine + 5-methyltetrahydropteroyltri-L-glutamate -> L-methionine + tetrahydropteroyltri-L-glutamate in the cytosol. r0085YCM606R04405, encoded by MET6 [CAALFM_CR01620CA].
- 5-methyltetrahydropteroyltri-L-glutamate + selenohomocysteine <-> tetrahydropteroyltri-L-glutamate + selenomethionine in the cytosol. 5-methyltetrahydropteroyltri-L-glutamate:L-selenohomocysteine Se-methyltransferase, encoded by MET6 [CAALFM_CR01620CA].
- H2O + ATP + selenomethionine <-> phosphate + diphosphate + Se-Adenosylselenomethionine in the cytosol. ATP:L-selenomethione S-adenosyltransferase, encoded by SAM2 [CAALFM_C111450CA].
- L-serine + L-homocysteine <-> H2O + Cystathionine in the cytosol. CYSTATHIONINEBETASYNTHASERXNMetaCyc, encoded by CYS4 [CAALFM_C101870CA].